SAA4 (serum amyloid A4, constitutive)
Signalling relations curated in SPIKE. Organism: Homo sapiens.

- Interacts with: NUDT9P1 (Y2H) [PMID 16189514, 17145710]